Tacrine
Chlorocebus aethiops, Comparative Toxicogenomics Database, MeSH D013619

Effects on cell and tissue processes:
- Tacrine inhibits the reaction [Lipopolysaccharides results in increased apoptotic process], in Vero Cells (PMID 19544645)
